(7Z)-hexadecenoyl-CoA + oxidized [electron-transfer flavoprotein] + H(+) = (2E,7Z)-hexadecadienoyl-CoA + reduced [electron-transfer flavoprotein]
Rhea reaction RHEA:47432

Left side:
- (7Z)-hexadecenoyl-CoA [(7Z)-hexadecenoyl-CoA(4−)]: CHEBI:87698; formula C37H60N7O17P3S, charge -4; SMILES CCCCCCCC/C=C\CCCCCC(=O)SCCNC(=O)CCNC(=O)[C@H](O)C(C)(C)COP(=O)([O-])OP(=O)([O-])OC[C@H]1O[C@@H](n2cnc3c(N)ncnc32)[C@H](O)[C@@H]1OP(=O)([O-])[O-]
- oxidized [electron-transfer flavoprotein]: GENERIC:10685; reactive part FAD (CHEBI:57692)
- H(+) [hydron]: CHEBI:15378; formula H, charge 1; SMILES [H+]
Right side:
- (2E,7Z)-hexadecadienoyl-CoA [(2E,7Z)-hexadecadienoyl-CoA(4−)]: CHEBI:87717; formula C37H58N7O17P3S, charge -4; SMILES CCCCCCCC/C=C\CCC/C=C/C(=O)SCCNC(=O)CCNC(=O)[C@H](O)C(C)(C)COP(=O)([O-])OP(=O)([O-])OC[C@H]1O[C@@H](n2cnc3c(N)ncnc32)[C@H](O)[C@@H]1OP(=O)([O-])[O-]
- reduced [electron-transfer flavoprotein]: GENERIC:10686; reactive part FADH2 (CHEBI:58307)
Reaction SMILES (left to right): CCCCCCCC/C=C\CCCCCC(=O)SCCNC(=O)CCNC(=O)[C@H](O)C(C)(C)COP(=O)([O-])OP(=O)([O-])OC[C@H]1O[C@@H](N2C=NC3=C2N=CN=C3N)[C@H](O)[C@@H]1OP(=O)([O-])[O-].CC1=CC2=C(C=C1C)N(C[C@H](O)[C@H](O)[C@H](O)COP(=O)([O-])OP(=O)([O-])OC[C@H]1O[C@@H](N3C=NC4=C3N=CN=C4N)[C@H](O)[C@@H]1O)C1=NC(=O)[N-]C(=O)C1=N2.[H+]>>CCCCCCCC/C=C\CCC/C=C/C(=O)SCCNC(=O)CCNC(=O)[C@H](O)C(C)(C)COP(=O)([O-])OP(=O)([O-])OC[C@H]1O[C@@H](N2C=NC3=C2N=CN=C3N)[C@H](O)[C@@H]1OP(=O)([O-])[O-].CC1=CC2=C(C=C1C)N(C[C@H](O)[C@H](O)[C@H](O)COP(=O)([O-])OP(=O)([O-])OC[C@H]1O[C@@H](N3C=NC4=C3N=CN=C4N)[C@H](O)[C@@H]1O)C1=C(N2)C(=O)NC(=O)N1
Status: approved, chemically balanced.
Gene Ontology function: GO:0004466 long-chain fatty acyl-CoA dehydrogenase activity
Specific form of: a long-chain 2,3-saturated fatty acyl-CoA + oxidized [electron-transfer flavoprotein] + H(+) = a long-chain (2E)-enoyl-CoA + reduced [electron-transfer flavoprotein] (RHEA:17721)

Enzymes curated in Swiss-Prot (13 proteins, 6 organisms):
- Bos taurus (Bovine): ACADVL, Very long-chain specific acyl-CoA dehydrogenase, mitochondrial (P48818; physiological direction left-to-right; by similarity)
- Homo sapiens (Human): ACADL, Long-chain specific acyl-CoA dehydrogenase, mitochondrial (P28330; physiological direction left-to-right; curator inference; PMID:17564966); ACADVL, Very long-chain acyl-CoA dehydrogenase, mitochondrial (P49748; physiological direction left-to-right; curator inference; PMID:17564966); ACAD9, Complex I assembly factor ACAD9, mitochondrial (Q9H845; physiological direction left-to-right; curator inference; PMID:16020546, PMID:17564966)
- Macaca fascicularis (Crab-eating macaque) (Cynomolgus monkey): ACADL, Long-chain specific acyl-CoA dehydrogenase, mitochondrial (Q60HI0; physiological direction left-to-right; by similarity); ACADVL, Very long-chain specific acyl-CoA dehydrogenase, mitochondrial (Q8HXY7; physiological direction left-to-right; by similarity)
- Mus musculus (Mouse): Acadvl, Very long-chain specific acyl-CoA dehydrogenase, mitochondrial (P50544; physiological direction left-to-right; by similarity); Acadl, Long-chain specific acyl-CoA dehydrogenase, mitochondrial (P51174; physiological direction left-to-right; by similarity); Acad9, Complex I assembly factor ACAD9, mitochondrial (Q8JZN5; physiological direction left-to-right; by similarity)
- Rattus norvegicus (Rat): Acad9, Complex I assembly factor ACAD9, mitochondrial (B1WC61; physiological direction left-to-right; by similarity); Acadl, Long-chain specific acyl-CoA dehydrogenase, mitochondrial (P15650; physiological direction left-to-right; by similarity); Acadvl, Very long-chain specific acyl-CoA dehydrogenase, mitochondrial (P45953; physiological direction left-to-right; by similarity)
- Sus scrofa (Pig): ACADL, Long-chain specific acyl-CoA dehydrogenase, mitochondrial (P79274; physiological direction left-to-right; by similarity)
